BCL2 (part 1 of 2)
Organism: Homo sapiens
Identifier: P10415
Protein name: Apoptosis regulator Bcl-2

Regulation collected from pathway and interaction resources:
- BAX (Apoptosis regulator BAX) activates or inhibits BCL2 [BioGRID, Cui2007, HINT, HPRD, InnateDB, IntAct, KEGG, Lit-BM-17, MPPI, Macrophage, NetPath, SIGNOR, SPIKE, Wang; PMID 15231068, 16642033, 21778226, 22262057, 8358790, 10620799, 14980220, 17289999, 17525735, 18981409, 21199865, 21458670, 21671007, 22705850, 26004684, 29749471, 33961781, 9111042, 9130713, 9388232, 9463381, 17097560, 17525161, 10716992, 23479509, 9194558, 9115213, 10677502, 17145710]
- MAPK8 (Mitogen-activated protein kinase 8) inhibits (majority of sources) or activates BCL2 [ACSN, Cui2007, HPRD, HPRD-phos, InnateDB, KEGG, PhosphoNetworks, PhosphoPoint, PhosphoSite, REACH, RLIMS-P, SIGNOR, SPIKE, Sparser, Wang, dbPTM, iPTMnet, phosphoELM; PMID 10677502, 11323415, 9115213, 9738012, 10567572, 12039864, 15225643, 15733859, 12421819, 15703383, 16738310, 17097560, 18570871, 20919655, 21726807, 21993018, 22848813, 23329792, 23613775, 26609913, 26999089, 29950132, 31877888, 33498615, 18471544, 19029119]
- GLI2 (Transcription activator GLI2) activates BCL2 [ACSN, Wang; PMID 11001584, 11493558, 14555646, 15087129, 15140221, 15520176, 16054035, 16396903, 16406505, 16413481, 16571352, 16880536, 17000779, 17845852, 18497536, 18698484, 18813803, 19049965, 19190345, 20107231, 20143239, 20712011, 9216996, 9609833]
- BCL2L11 (Bcl-2-like protein 11) inhibits BCL2 [CA1, Cui2007, HINT, HPRD, IntAct, KEGG, KEGG-MEDICUS, Lit-BM-17, NetPath, SIGNOR, SPIKE, Wang; PMID 11301022, 11583631, 15694340, 17074758, 17289999, 17692808, 21199865, 21671007, 23845444, 26004684, 33961781, 9430630, 9731710, 10198631, 16697956, 9463381, 17097560, 19805519, 20836993, 26186194, 14517273, 18498746, 17145710]
- BAD (Bcl2-associated agonist of cell death) inhibits (majority of sources) or activates BCL2 [CA1, Cui2007, ELM, HINT, HPRD, InnateDB, IntAct, KEGG, KEGG-MEDICUS, Lit-BM-17, NetPath, SIGNOR, SPIKE, Wang; PMID 7834748, 9388232, 9305851, 10611223, 15574335, 15694340, 15849194, 15990872, 17446862, 33961781, 9130713, 9463381, 11483855, 16697956, 19168699, 20603619, 8929531, 11583631, 17145710]
- BIK (Bcl-2-interacting killer) inhibits BCL2 [BioGRID, Cui2007, DIP, ELM, HINT, HPRD, HuRI, InnateDB, IntAct, Lit-BM-17, SPIKE, Wang; PMID 9488477, 8816500, 9305912, 15694340, 17289999, 33961781, 9130713, 9463381, 12853473, 16697956, 9525867, 22705850, 32296183, 17145710]
- PRKCA (Protein kinase C alpha type) inhibits (majority of sources) or activates BCL2 [ACSN, CA1, Cui2007, HPRD, HPRD-phos, PhosphoPoint, PhosphoSite, REACH, RLIMS-P, SIGNOR, Sparser, Wang, iPTMnet, phosphoELM; PMID 10677502, 11323415, 9115213, 9738012, 12039060, 12213578, 17610064, 19117992, 24212628, 24967145, 28939105, 30118375]
- MAPK1 (Mitogen-activated protein kinase 1) activates (majority of sources) or inhibits BCL2 [ACSN, HPRD, HPRD-phos, InnateDB, KEGG, KEGG-MEDICUS, PhosphoPoint, PhosphoSite, REACH, RLIMS-P, SIGNOR, SPIKE, Sparser, Wang, iPTMnet, phosphoELM; PMID 10677502, 11323415, 9115213, 9738012, 10567572, 12039864, 15225643, 10669763, 11337027, 21785723, 23272207]
- AKT1 (RAC-alpha serine/threonine-protein kinase) inhibits (majority of sources) or activates BCL2 [ACSN, Wang; PMID 11882383, 12040186, 17680028, 18218901, 20028971, 20214616, 20398329, 21303971, 21506126, 22094462]
- AKT3 (RAC-gamma serine/threonine-protein kinase) inhibits (majority of sources) or activates BCL2 [ACSN, KEGG; PMID 11882383, 12040186, 17680028, 18218901, 20028971, 20214616, 20398329, 21303971, 21506126, 22094462]
- TP53 (Cellular tumor antigen p53) inhibits BCL2 [Cui2007, HINT, HPRD, KEGG, SIGNOR, SPIKE, Wang; PMID 12667443, 16443602, 19521340, 23316052, 30683842, 37463921, 19007744, 11313951, 19555669, 8205530]
- MAPK3 (Mitogen-activated protein kinase 3) activates (majority of sources) or inhibits BCL2 [ACSN, HPRD, KEGG-MEDICUS, PhosphoPoint, PhosphoSite, REACH, SIGNOR, SPIKE, Wang, iPTMnet, phosphoELM; PMID 10677502, 11323415, 9115213, 9738012, 23272207, 25826088, 9735392, 10669763, 21785723]
- BBC3 (Bcl-2-binding component 3, isoforms 1/2) inhibits BCL2 [Cui2007, HINT, HPRD, IntAct, KEGG, KEGG-MEDICUS, Lit-BM-17, SIGNOR, SPIKE, Wang; PMID 11463392, 15574335, 15694340, 17289999, 26431330, 33961781, 16697956, 17145710]
- BBC3 (Bcl-2-binding component 3, isoforms 3/4) inhibits BCL2 [Cui2007, HINT, HPRD, IntAct, KEGG, KEGG-MEDICUS, Lit-BM-17, SIGNOR, SPIKE, Wang; PMID 11463392, 15574335, 15694340, 17289999, 26431330, 33961781, 16697956, 17145710]
- CDK1 (Cyclin-dependent kinase 1) activates (majority of sources) or inhibits BCL2 [BioGRID, HPRD, PhosphoSite, REACH, RLIMS-P, SIGNOR, Sparser, iPTMnet, phosphoELM; PMID 11326318, 11774038, 10766756, 23638364, 24097825, 24677263, 27231850, 19917720]
- FKBP8 (Peptidyl-prolyl cis-trans isomerase FKBP8) activates (majority of sources) or inhibits BCL2 [ACSN, BioGRID, HINT, HPRD, InnateDB, IntAct, Lit-BM-17, SPIKE; PMID 10409669, 20139069, 12510191, 15733859, 15990872, 17379601, 17942410, 33961781]
- BNIP3 (BCL2/adenovirus E1B 19 kDa protein-interacting protein 3) inhibits BCL2 [Cui2007, HINT, HPRD, Lit-BM-17, SPIKE, Wang; PMID 10381623, 10625696, 7954800, 23504944, 19136941, 17145710]
- MAPK10 (Mitogen-activated protein kinase 10) acts on BCL2 [ACSN, HPRD, NetworKIN, PhosphoSite, iPTMnet, phosphoELM; PMID 10677502, 11323415, 9115213, 9738012, 17570479, 9312139]
- BCL2L1 (Bcl-2-like protein 1) activates BCL2 [Cui2007, HINT, HPRD, Lit-BM-17, Wang; PMID 18835031, 33961781, 11583631, 14980220, 26186194]
- CREBBP (Histone lysine acetyltransferase CREBBP) activates BCL2 [ACSN, Wang; PMID 10454566, 10753867, 15337521, 17565603, 9829964]
- MAPK9 (Mitogen-activated protein kinase 9) acts on BCL2 [ACSN, HPRD, NetworKIN, PhosphoSite, phosphoELM; PMID 10677502, 11323415, 9115213, 9738012, 17570479]
- RAF1 (RAF proto-oncogene serine/threonine-protein kinase) acts on BCL2 [BioGRID, HINT, HPRD, InnateDB, Lit-BM-17, PhosphoPoint; PMID 12488548, 15849194, 8929532, 8910675, 9194558]
- BMF (Bcl-2-modifying factor) inhibits BCL2 [Cui2007, HINT, HPRD, SPIKE, Wang; PMID 15694340, 17289999, 11546872, 16697956]
- CASP3 (Caspase-3) inhibits BCL2 [ACSN, Cui2007, HPRD, SPIKE, Wang; PMID 10409669, 20139069, 11948397, 9395403]
- MAPK14 (Mitogen-activated protein kinase 14) inhibits BCL2 [HPRD, PhosphoPoint, PhosphoSite, SIGNOR, Sparser, iPTMnet, phosphoELM; PMID 11495898, 16714293, 19336399, 29050237]
- MAPK4 (Mitogen-activated protein kinase 4) acts on BCL2 [ACSN, HPRD, PhosphoSite, phosphoELM; PMID 10677502, 11323415, 9115213, 9738012]
- MAPK6 (Mitogen-activated protein kinase 6) acts on BCL2 [ACSN, HPRD, PhosphoSite, phosphoELM; PMID 10677502, 11323415, 9115213, 9738012]
- NR4A1 (Nuclear receptor subfamily 4immunitygroup A member 1) inhibits BCL2 [Cui2007, HINT, HPRD, IntAct, KEGG, Lit-BM-17, SPIKE, Wang; PMID 14980220, 18835031, 16434970, 16713569]
- BAG1 (BAG family molecular chaperone regulator 1) activates BCL2 [DIP, HINT, HPRD, Lit-BM-17, SIGNOR, SPIKE; PMID 7834747, 9305631, 8947043]
- BNIP3L (BCL2/adenovirus E1B 19 kDa protein-interacting protein 3-like) inhibits BCL2 [BioGRID, Cui2007, HINT, HPRD, SPIKE, Wang; PMID 10467396, 9973195, 17145710]
- E2F1 (Transcription factor E2F1) activates (majority of sources) or inhibits BCL2 [ACSN, SPIKE; PMID 11559537, 11704823, 18319725]
- HRK (Activator of apoptosis harakiri) inhibits BCL2 [Cui2007, HINT, HPRD, Lit-BM-17, SIGNOR, SPIKE, Wang; PMID 10075695, 15694340, 9130713]
- MCL1 (Induced myeloid leukemia cell differentiation protein Mcl-1) acts on BCL2 [DIP, HINT, REACH; PMID 7937747, 21139567, 26589495]
- PMAIP1 (Phorbol-12-myristate-13-acetate-induced protein 1) inhibits BCL2 [Cui2007, HPRD, KEGG, KEGG-MEDICUS, Lit-BM-17, SPIKE, Wang; PMID 10807576, 21454712, 15725726]
- PPP1CC (Serine/threonine-protein phosphatase PP1-gamma catalytic subunit) activates BCL2 [CA1, Cui2007, Lit-BM-17, SPIKE, Wang; PMID 12051739, 17274640, 17145710]
- PRKACA (cAMP-dependent protein kinase catalytic subunit alpha) acts on BCL2 [HPRD, PhosphoPoint; PMID 11158204, 7929424, 9115213]
- BAG2 (BAG family molecular chaperone regulator 2) activates BCL2 [CA1, Cui2007, Wang; PMID 7834747, 8692945]
- BCAP31 (B-cell receptor-associated protein 31) activates BCL2 [CA1, Cui2007, HPRD, Lit-BM-17, SPIKE, Wang; PMID 9334338, 17145710]
- CDK2 (Cyclin-dependent kinase 2) acts on BCL2 [HPRD, NetworKIN, PhosphoPoint; PMID 15619620, 17570479]
- E2F2 (Transcription factor E2F2) activates BCL2 [ACSN, SPIKE; PMID 11559537, 18319725]
- E2F4 (Transcription factor E2F4) activates BCL2 [ACSN, SPIKE; PMID 11559537, 18319725]
- GSK3B (Glycogen synthase kinase-3 beta) inhibits BCL2 [NetworKIN, REACH, SIGNOR; PMID 17570479, 29107113]
- MYC (Myc proto-oncogene protein) inhibits BCL2 [HPRD, SPIKE, Wang; PMID 15210690, 17093053]
- NFKB1 (Nuclear factor NF-kappa-B p105 subunit) activates BCL2 [ACSN, Wang; PMID 11313951, 11704864]
- PPP2CA (Serine/threonine-protein phosphatase 2A catalytic subunit alpha isoform) activates BCL2 [DEPOD, HINT, HPRD, SIGNOR, SPIKE; PMID 15225643, 9852076]
- PPP2CB (Serine/threonine-protein phosphatase 2A catalytic subunit beta isoform) activates BCL2 [DEPOD, SIGNOR; PMID 15225643, 9852076]
- PXN (Paxillin) acts on BCL2 [HPRD, Sparser; PMID 10417825, 25826088]
- RAD9A (Cell cycle checkpoint control protein RAD9A) inhibits BCL2 [BioGRID, Cui2007, HPRD, Lit-BM-17, MPPI, Wang; PMID 18794804, 10620799]
- SOD1 (Superoxide dismutase [Cu-Zn]) activates (majority of sources) or inhibits BCL2 [HINT, HPRD, KEGG, REACH, SIGNOR; PMID 15233914, 25082878]
- TNF (Tumor necrosis factor) acts on BCL2 [HPRD-phos; PMID 10669763, 15225643]
- BLK (Tyrosine-protein kinase Blk) acts on BCL2 [HPRD, PhosphoPoint; PMID 9525867]
- CAPN1 (Calpain-1 catalytic subunit) inhibits BCL2 [SPIKE; PMID 12000759]
- CAPN2 (Calpain-2 catalytic subunit) inhibits BCL2 [SPIKE; PMID 12000759]
- CISD2 (CDGSH iron-sulfur domain-containing protein 2) activates BCL2 [SPIKE; PMID 20010695]
- DAPK1 (Death-associated protein kinase 1) inhibits BCL2 [SPIKE; PMID 19395874]
- DDIT3 (DNA damage-inducible transcript 3 protein) inhibits BCL2 [SPIKE; PMID 17652152]
- DDIT3 (DDIT3 upstream open reading frame protein) inhibits BCL2 [SPIKE; PMID 17652152]
- EIF2AK2 (Interferon-induced, double-stranded RNA-activated protein kinase) activates BCL2 [REACH, Sparser, Wang; PMID 19259124]
- EIF4G2 (Eukaryotic translation initiation factor 4 gamma 2) activates BCL2 [SPIKE; PMID 18450493]
- FLI1 (Friend leukemia integration 1 transcription factor) activates BCL2 [SPIKE; PMID 11847117]
- FUS (RNA-binding protein FUS) inhibits BCL2 [SPIKE; PMID 18471544]
- HSP90AA1 (Heat shock protein HSP 90-alpha) activates BCL2 [SPIKE; PMID 18266962]
- IL3 (Interleukin-3) activates BCL2 [Sparser, Wang; PMID 9794243]
- JUNB (Transcription factor JunB) inhibits BCL2 [SPIKE; PMID 11163237]
- LRRK2 (Leucine-rich repeat serine/threonine-protein kinase 2) activates BCL2 [REACH, SIGNOR; PMID 25446991]
- MAPK11 (Mitogen-activated protein kinase 11) acts on BCL2 [HPRD, PhosphoPoint; PMID 11495898]
- MIR17HG (Putative microRNA 17 host gene protein) inhibits BCL2 [SPIKE; PMID 19666108]
- NOXA1 (NADPH oxidase activator 1) inhibits BCL2 [SIGNOR; PMID 19879762]
- NR4A3 (Nuclear receptor subfamily 4 group A member 3) inhibits BCL2 [SIGNOR; PMID 30455429]
- PAX8 (Paired box protein Pax-8) acts on BCL2 [SPIKE; PMID 9413150]
- PKMYT1 (Membrane-associated tyrosine- and threonine-specific cdc2-inhibitory kinase) acts on BCL2 [HPRD, PhosphoPoint; PMID 11326318]
- PPP2R5B (Serine/threonine-protein phosphatase 2A 56 kDa regulatory subunit beta isoform) inhibits BCL2 [SIGNOR; PMID 18845789]
- PPP2R5C (Serine/threonine-protein phosphatase 2A 56 kDa regulatory subunit gamma isoform) inhibits BCL2 [CA1, Cui2007, Wang; PMID 9852076]
- SPNS1 (Protein spinster homolog 1) inhibits BCL2 [HPRD, SPIKE; PMID 12815463]
- STAT3 (Signal transducer and activator of transcription 3) activates BCL2 [SPIKE; PMID 11994401]
- Signalling regulators without a cited paper, each activates BCL2: ATF2, CD4, CREB1, CTNNB1, FAS, IKZF3, IL2RG, IL6, IL7R, JAK1, MITF, MTOR, MYB, NFKB2, ODC1, PIAS2, POU4F1, RELA, RTN3, STAT1, STAT5A, STAT5B, VEGFA [Wang]; EPHB2 [KEGG]; MAP2K1, YWHAQ [Cui2007, Wang]
- Signalling regulators without a cited paper, each inhibits BCL2: ATM, GATA4, IL5, IRS1, MAX, PPP2R5D, ZBTB17 [Wang]; CDK6 [Cui2007, Wang, iPTMnet]; CREM, CTSC, IGFALS, LRP1, PPP2R3B, SIVA1, SMC3, TAS1R3 [KEGG]
- Signalling regulators without a cited paper, each acts on BCL2: MAPK15, MAPK7, NLK [HPRD, PhosphoSite, phosphoELM]; PRKCD [PhosphoSite]
- TP53 (Cellular tumor antigen p53) represses transcription of BCL2 [ExTRI, KEGG, NTNU.Curated, RegNetwork, SIGNOR, TFactS, TRED, TRRUST, DoRothEA confidence A; PMID 10037739, 10329733, 10744634, 10953306, 11193470, 11313951, 11713302, 11782367, 14684736, 15326476, 15767042, 16294215, 16738310, 17592775, 17693666, 18397889, 18487508, 18682598, 19137013, 19411072, 19521340, 19555669, 19714248, 20428827, 20501806, 20530667, 20840522, 21656028, 21666495, 21859835, 22266868, 22869582, 23638218, 24098340, 24155778, 24814047, 8174112, 8183578, 8205530, 9000137, 9649502]
- NFKB1 complex induces transcription of BCL2 [ExTRI, GEREDB, IntAct, NTNU.Curated, TFactS, TRRUST; PMID 10049353, 10794524, 11520908, 11704864, 12032828, 12170775, 12835724, 14689584, 14739605, 14978135, 15051014, 15120608, 15131058, 15791457, 15934930, 15962308, 16022909, 16453001, 17043638, 17673602, 18031796, 18158998, 18191642, 18279996, 18566231, 18761399, 19233129, 19259124, 19373868, 19433448, 19667098, 20103608, 20332461, 20446017, 21224428, 21279667, 21503108, 22318685, 24566868, 9727009]
- NFKB1+NFKB2 complex induces transcription of BCL2 [ExTRI, GEREDB, IntAct, NTNU.Curated, TFactS, TRRUST; PMID 10049353, 10794524, 11520908, 11704864, 12032828, 12170775, 12835724, 14689584, 14739605, 14978135, 15051014, 15120608, 15131058, 15791457, 15934930, 15962308, 16022909, 16453001, 17043638, 17673602, 18031796, 18158998, 18191642, 18279996, 18566231, 18761399, 19233129, 19259124, 19373868, 19433448, 19667098, 20103608, 20332461, 20446017, 21224428, 21279667, 21503108, 22318685, 24566868, 9727009]
- NFKB1+REL complex induces transcription of BCL2 [ExTRI, GEREDB, IntAct, NTNU.Curated, TFactS, TRRUST; PMID 10049353, 10794524, 11520908, 11704864, 12032828, 12170775, 12835724, 14689584, 14739605, 14978135, 15051014, 15120608, 15131058, 15791457, 15934930, 15962308, 16022909, 16453001, 17043638, 17673602, 18031796, 18158998, 18191642, 18279996, 18566231, 18761399, 19233129, 19259124, 19373868, 19433448, 19667098, 20103608, 20332461, 20446017, 21224428, 21279667, 21503108, 22318685, 24566868, 9727009]
- NFKB1+RELA complex induces transcription of BCL2 [ExTRI, GEREDB, IntAct, NTNU.Curated, TFactS, TRRUST; PMID 10049353, 10794524, 11520908, 11704864, 12032828, 12170775, 12835724, 14689584, 14739605, 14978135, 15051014, 15120608, 15131058, 15791457, 15934930, 15962308, 16022909, 16453001, 17043638, 17673602, 18031796, 18158998, 18191642, 18279996, 18566231, 18761399, 19233129, 19259124, 19373868, 19433448, 19667098, 20103608, 20332461, 20446017, 21224428, 21279667, 21503108, 22318685, 24566868, 9727009]
- NFKB1+RELB complex induces transcription of BCL2 [ExTRI, GEREDB, IntAct, NTNU.Curated, TFactS, TRRUST; PMID 10049353, 10794524, 11520908, 11704864, 12032828, 12170775, 12835724, 14689584, 14739605, 14978135, 15051014, 15120608, 15131058, 15791457, 15934930, 15962308, 16022909, 16453001, 17043638, 17673602, 18031796, 18158998, 18191642, 18279996, 18566231, 18761399, 19233129, 19259124, 19373868, 19433448, 19667098, 20103608, 20332461, 20446017, 21224428, 21279667, 21503108, 22318685, 24566868, 9727009]
- NFKB2 complex induces transcription of BCL2 [ExTRI, GEREDB, IntAct, NTNU.Curated, TFactS, TRRUST; PMID 10049353, 10794524, 11520908, 11704864, 12032828, 12170775, 12835724, 14689584, 14739605, 14978135, 15051014, 15120608, 15131058, 15791457, 15934930, 15962308, 16022909, 16453001, 17043638, 17673602, 18031796, 18158998, 18191642, 18279996, 18566231, 18761399, 19233129, 19259124, 19373868, 19433448, 19667098, 20103608, 20332461, 20446017, 21224428, 21279667, 21503108, 22318685, 24566868, 9727009]
- NFKB2+REL complex induces transcription of BCL2 [ExTRI, GEREDB, IntAct, NTNU.Curated, TFactS, TRRUST; PMID 10049353, 10794524, 11520908, 11704864, 12032828, 12170775, 12835724, 14689584, 14739605, 14978135, 15051014, 15120608, 15131058, 15791457, 15934930, 15962308, 16022909, 16453001, 17043638, 17673602, 18031796, 18158998, 18191642, 18279996, 18566231, 18761399, 19233129, 19259124, 19373868, 19433448, 19667098, 20103608, 20332461, 20446017, 21224428, 21279667, 21503108, 22318685, 24566868, 9727009]
- NFKB2+RELA complex induces transcription of BCL2 [ExTRI, GEREDB, IntAct, NTNU.Curated, TFactS, TRRUST; PMID 10049353, 10794524, 11520908, 11704864, 12032828, 12170775, 12835724, 14689584, 14739605, 14978135, 15051014, 15120608, 15131058, 15791457, 15934930, 15962308, 16022909, 16453001, 17043638, 17673602, 18031796, 18158998, 18191642, 18279996, 18566231, 18761399, 19233129, 19259124, 19373868, 19433448, 19667098, 20103608, 20332461, 20446017, 21224428, 21279667, 21503108, 22318685, 24566868, 9727009]
- NFKB2+RELB complex induces transcription of BCL2 [ExTRI, GEREDB, IntAct, NTNU.Curated, TFactS, TRRUST; PMID 10049353, 10794524, 11520908, 11704864, 12032828, 12170775, 12835724, 14689584, 14739605, 14978135, 15051014, 15120608, 15131058, 15791457, 15934930, 15962308, 16022909, 16453001, 17043638, 17673602, 18031796, 18158998, 18191642, 18279996, 18566231, 18761399, 19233129, 19259124, 19373868, 19433448, 19667098, 20103608, 20332461, 20446017, 21224428, 21279667, 21503108, 22318685, 24566868, 9727009]
- REL complex induces transcription of BCL2 [ExTRI, GEREDB, IntAct, NTNU.Curated, TFactS, TRRUST; PMID 10049353, 10794524, 11520908, 11704864, 12032828, 12170775, 12835724, 14689584, 14739605, 14978135, 15051014, 15120608, 15131058, 15791457, 15934930, 15962308, 16022909, 16453001, 17043638, 17673602, 18031796, 18158998, 18191642, 18279996, 18566231, 18761399, 19233129, 19259124, 19373868, 19433448, 19667098, 20103608, 20332461, 20446017, 21224428, 21279667, 21503108, 22318685, 24566868, 9727009]
- RELA complex induces transcription of BCL2 [ExTRI, GEREDB, IntAct, NTNU.Curated, TFactS, TRRUST; PMID 10049353, 10794524, 11520908, 11704864, 12032828, 12170775, 12835724, 14689584, 14739605, 14978135, 15051014, 15120608, 15131058, 15791457, 15934930, 15962308, 16022909, 16453001, 17043638, 17673602, 18031796, 18158998, 18191642, 18279996, 18566231, 18761399, 19233129, 19259124, 19373868, 19433448, 19667098, 20103608, 20332461, 20446017, 21224428, 21279667, 21503108, 22318685, 24566868, 9727009]
- RELA+RELB complex induces transcription of BCL2 [ExTRI, GEREDB, IntAct, NTNU.Curated, TFactS, TRRUST; PMID 10049353, 10794524, 11520908, 11704864, 12032828, 12170775, 12835724, 14689584, 14739605, 14978135, 15051014, 15120608, 15131058, 15791457, 15934930, 15962308, 16022909, 16453001, 17043638, 17673602, 18031796, 18158998, 18191642, 18279996, 18566231, 18761399, 19233129, 19259124, 19373868, 19433448, 19667098, 20103608, 20332461, 20446017, 21224428, 21279667, 21503108, 22318685, 24566868, 9727009]
- RELB complex induces transcription of BCL2 [ExTRI, GEREDB, IntAct, NTNU.Curated, TFactS, TRRUST; PMID 10049353, 10794524, 11520908, 11704864, 12032828, 12170775, 12835724, 14689584, 14739605, 14978135, 15051014, 15120608, 15131058, 15791457, 15934930, 15962308, 16022909, 16453001, 17043638, 17673602, 18031796, 18158998, 18191642, 18279996, 18566231, 18761399, 19233129, 19259124, 19373868, 19433448, 19667098, 20103608, 20332461, 20446017, 21224428, 21279667, 21503108, 22318685, 24566868, 9727009]
- REL+RELA complex induces transcription of BCL2 [ExTRI, GEREDB, IntAct, NTNU.Curated, TFactS, TRRUST; PMID 10049353, 10794524, 11520908, 11704864, 12032828, 12170775, 12835724, 14689584, 14739605, 14978135, 15051014, 15120608, 15131058, 15791457, 15934930, 15962308, 16022909, 16453001, 17043638, 17673602, 18031796, 18158998, 18191642, 18279996, 18566231, 18761399, 19233129, 19259124, 19373868, 19433448, 19667098, 20103608, 20332461, 20446017, 21224428, 21279667, 21503108, 22318685, 24566868, 9727009]
- REL+RELB complex induces transcription of BCL2 [ExTRI, GEREDB, IntAct, NTNU.Curated, TFactS, TRRUST; PMID 10049353, 10794524, 11520908, 11704864, 12032828, 12170775, 12835724, 14689584, 14739605, 14978135, 15051014, 15120608, 15131058, 15791457, 15934930, 15962308, 16022909, 16453001, 17043638, 17673602, 18031796, 18158998, 18191642, 18279996, 18566231, 18761399, 19233129, 19259124, 19373868, 19433448, 19667098, 20103608, 20332461, 20446017, 21224428, 21279667, 21503108, 22318685, 24566868, 9727009]
- STAT3 (Signal transducer and activator of transcription 3) activates (majority of sources) or inhibits BCL2 [ExTRI, GEREDB, KEGG, NTNU.Curated, RegNetwork, TFactS, TRED, TRRUST, DoRothEA confidence A; PMID 10626893, 11431352, 12400004, 14523036, 15184887, 15805299, 16048438, 16144938, 17089128, 17997399, 18320073, 18839277, 18981713, 19103760, 19287190, 19926637, 20043094, 20233902, 20422978, 20446017, 20514402, 20880395, 21172343, 21344490, 21385902, 21435102, 22313388, 22504301, 22984561]
- NFKB1 (Nuclear factor NF-kappa-B p105 subunit) activates (majority of sources) or inhibits BCL2 [ExTRI, KEGG, NTNU.Curated, ReMap, RegNetwork, TFactS, TRED, TRRUST, DoRothEA confidence A; PMID 11567031, 12032828, 12835724, 14739605, 14978135, 15120608, 15934930, 16022909, 16254192, 16453001, 17098279, 17673602, 18031796, 18158998, 18566231, 18761399, 18987666, 19233129, 19259124, 20103608, 20332461, 20446017, 21224428, 21503108]
- RELA (Transcription factor p65) activates (majority of sources) or inhibits BCL2 [ExTRI, IntAct, KEGG, ReMap, RegNetwork, TFactS, TRED, TRRUST, DoRothEA confidence A; PMID 12835724, 14739605, 14978135, 15120608, 16022909, 16453001, 17098279, 17673602, 18031796, 18158998, 18191642, 18566231, 18761399, 19233129, 19259124, 20103608, 20332461, 20446017, 21224428, 21503108]
- CREB1 (Cyclic AMP-responsive element-binding protein 1) induces transcription of BCL2 [DoRothEA-A, ExTRI, HTRI, HTRIdb, KEGG, NTNU.Curated, Pavlidis2021, RegNetwork, SIGNOR, TRED, TRRUST, DoRothEA confidence A; PMID 10542244, 10753867, 11495901, 12032828, 12374787, 12603823, 12679364, 15140194, 15962308, 16982684, 17219413, 17290286, 17307839, 17825790, 18086876, 19626458, 21172805, 8816467]
- NKX3-1 (Homeobox protein Nkx-3.1) represses transcription of BCL2 [ExTRI, GEREDB, GOA; PMID 12679484, 14684736, 15817464, 16316993, 17191317, 17486276, 19137013, 19266349, 21940310, 22266868, 22331597, 22869582, 23313858, 24098340, 24273454, 8183578, 9581775]
- MYB (Transcriptional activator Myb) activates (majority of sources) or inhibits BCL2 [ExTRI, NTNU.Curated, RegNetwork, TRED, TRRUST, DoRothEA confidence A; PMID 10692454, 11675351, 12384144, 16088151, 17823980, 20237898, 20659323, 22101269, 23675407, 9096387, 9823328]
- ESR1 (Estrogen receptor) induces transcription of BCL2 [ARACNe-GTEx, DoRothEA-A, ExTRI, HTRI, HTRIdb, KEGG, PAZAR, TRRUST, DoRothEA confidence A; PMID 10542244, 11261829, 18414489, 19148464, 19160418, 20664923, 21841772, 9306964]
- MYC (Myc proto-oncogene protein) induces transcription of BCL2 [DoRothEA-A, ExTRI, HTRI, HTRIdb, RegNetwork, TFactS, TRED, TRRUST, DoRothEA confidence A; PMID 12695333, 16316993, 17404573, 18809243, 19201832, 19649202, 24167291, 8036017]
- GLI1 (Transcription activator GLI1) activates (majority of sources) or inhibits BCL2 [ExTRI, KEGG, NTNU.Curated, Pavlidis2021, RegNetwork, TFactS, TRED, TRRUST, DoRothEA confidence A; PMID 14555646, 15520176, 19074837, 19736394, 21135115, 21940310, 24739390]
- FOSB+JUN complex induces transcription of BCL2 [ExTRI, GEREDB, NTNU.Curated; PMID 12682913, 14623928, 15994927, 17262823, 19079363, 19335069]
- FOSB+JUNB complex induces transcription of BCL2 [ExTRI, GEREDB, NTNU.Curated; PMID 12682913, 14623928, 15994927, 17262823, 19079363, 19335069]
- FOSB+JUND complex induces transcription of BCL2 [ExTRI, GEREDB, NTNU.Curated; PMID 12682913, 14623928, 15994927, 17262823, 19079363, 19335069]
- FOSL1+JUN complex induces transcription of BCL2 [ExTRI, GEREDB, NTNU.Curated; PMID 12682913, 14623928, 15994927, 17262823, 19079363, 19335069]
- FOSL1+JUNB complex induces transcription of BCL2 [ExTRI, GEREDB, NTNU.Curated; PMID 12682913, 14623928, 15994927, 17262823, 19079363, 19335069]
- FOSL1+JUND complex induces transcription of BCL2 [ExTRI, GEREDB, NTNU.Curated; PMID 12682913, 14623928, 15994927, 17262823, 19079363, 19335069]
- FOSL2+JUN complex induces transcription of BCL2 [ExTRI, GEREDB, NTNU.Curated; PMID 12682913, 14623928, 15994927, 17262823, 19079363, 19335069]
- FOSL2+JUNB complex induces transcription of BCL2 [ExTRI, GEREDB, NTNU.Curated; PMID 12682913, 14623928, 15994927, 17262823, 19079363, 19335069]
- FOSL2+JUND complex induces transcription of BCL2 [ExTRI, GEREDB, NTNU.Curated; PMID 12682913, 14623928, 15994927, 17262823, 19079363, 19335069]
- FOS+JUN complex induces transcription of BCL2 [ExTRI, GEREDB, NTNU.Curated; PMID 12682913, 14623928, 15994927, 17262823, 19079363, 19335069]
- FOS+JUNB complex induces transcription of BCL2 [ExTRI, GEREDB, NTNU.Curated; PMID 12682913, 14623928, 15994927, 17262823, 19079363, 19335069]
- FOS+JUND complex induces transcription of BCL2 [ExTRI, GEREDB, NTNU.Curated; PMID 12682913, 14623928, 15994927, 17262823, 19079363, 19335069]
- JUN complex induces transcription of BCL2 [ExTRI, GEREDB, NTNU.Curated; PMID 12682913, 14623928, 15994927, 17262823, 19079363, 19335069]
- JUNB complex induces transcription of BCL2 [ExTRI, GEREDB, NTNU.Curated; PMID 12682913, 14623928, 15994927, 17262823, 19079363, 19335069]
- JUNB+JUND complex induces transcription of BCL2 [ExTRI, GEREDB, NTNU.Curated; PMID 12682913, 14623928, 15994927, 17262823, 19079363, 19335069]
- JUND complex induces transcription of BCL2 [ExTRI, GEREDB, NTNU.Curated; PMID 12682913, 14623928, 15994927, 17262823, 19079363, 19335069]
- JUN+JUNB complex induces transcription of BCL2 [ExTRI, GEREDB, NTNU.Curated; PMID 12682913, 14623928, 15994927, 17262823, 19079363, 19335069]
- JUN+JUND complex induces transcription of BCL2 [ExTRI, GEREDB, NTNU.Curated; PMID 12682913, 14623928, 15994927, 17262823, 19079363, 19335069]
- SATB1 (DNA-binding protein SATB1) induces transcription of BCL2 [ExTRI, GEREDB, TRRUST, DoRothEA confidence D; PMID 16079286, 17057736, 20564216, 21310710, 23554662, 23762260]
- CEBPA (CCAAT/enhancer-binding protein alpha) activates (majority of sources) or inhibits BCL2 [ExTRI, IntAct, NTNU.Curated, PAZAR, RegNetwork, TFactS, TRED, TRRUST, DoRothEA confidence A; PMID 12970736, 15713621, 16254192, 18987666, 23814099]
- POU4F1 (POU domain, class 4, transcription factor 1) induces transcription of BCL2 [ExTRI, GOA; PMID 10329733, 11713302, 12431761, 20530667, 9642226]
- PPARG (Peroxisome proliferator-activated receptor gamma) activates (majority of sources) or inhibits BCL2 [DoRothEA-A, ExTRI, GEREDB, HTRI, HTRIdb, NTNU.Curated, RegNetwork, TRED, TRRUST, DoRothEA confidence A; PMID 14960510, 15067355, 15094967, 15878253, 19956851]
- SP1 (Transcription factor Sp1) induces transcription of BCL2 [DoRothEA-A, ExTRI, HTRI, HTRIdb, RegNetwork, TFactS, TRED, TRRD, TRRUST, DoRothEA confidence A; PMID 10542244, 12032828, 14660675, 15713621, 20435036]
- MITF (Microphthalmia-associated transcription factor) induces transcription of BCL2 [DoRothEA-A, ExTRI, GEREDB, PAZAR, SIGNOR, TFactS, DoRothEA confidence A; PMID 12086670, 19067971, 19192212, 1999537]
- WT1 (Wilms tumor protein) induces transcription of BCL2 [ExTRI, RegNetwork, TRED, TRRUST, DoRothEA confidence A; PMID 10406804, 12644474, 16760668, 9235968]
- CTNNB1 (Catenin beta-1) induces transcription of BCL2 [TFactS; PMID 12782598, 16288908, 17404573]
- E2F1 (Transcription factor E2F1) induces transcription of BCL2 [DoRothEA-A, ExTRI, HTRI, HTRIdb, NTNU.Curated, TFactS, TRRUST, DoRothEA confidence A; PMID 11559537, 12679318, 17404573]
- GLI2 (Transcription activator GLI2) induces transcription of BCL2 [ExTRI, KEGG, NTNU.Curated, RegNetwork, TRED, TRRUST, DoRothEA confidence A; PMID 15520176, 16880536, 21135115]
- JUN (Transcription factor Jun) induces transcription of BCL2 [ExTRI, GEREDB, NTNU.Curated; PMID 14623928, 17262823, 19335069]
- TCF7 (Transcription factor 7) induces transcription of BCL2 [ReMap, TFactS, DoRothEA confidence A; PMID 12782598, 16288908, 17404573]
- TFAP2A (Transcription factor AP-2-alpha) represses transcription of BCL2 [DoRothEA-A, ENCODE-distal, ExTRI, HTRI, HTRIdb, TRRUST, DoRothEA confidence A; PMID 12391156, 16533807, 21850486]
- ETS1 (Protein C-ets-1) induces transcription of BCL2 [ARACNe-GTEx, GEREDB, GOA, PAZAR, RegNetwork, TRED, DoRothEA confidence A; PMID 10698492, 17590421]
- FOXO1 (Forkhead box protein O1) represses transcription of BCL2 [GEREDB, TFactS; PMID 15059979, 15632117]
- HOXA1 (Homeobox protein Hox-A1) induces transcription of BCL2 [TRRUST, DoRothEA confidence D; PMID 12482855, 15665309]

Intercellular roles and location: intracellular, receptor, transmembrane, transmembrane predicted
SIGNOR pathways: Acute Myeloid Leukemia; Alzheimer; Autophagy; COVID-19 Causal Network; Colorectal Carcinoma; Death Receptor Signaling; GLP-1 and GIP receptor signaling in PDAC; GPCR_CRC; Inhibition of Apoptosis; Malignant Melanoma; Mitochondrial Control of Apoptosis; Non-small-cell lung cancer (NSCLC); SARS-COV APOPTOSIS
NetPath pathways: B cell receptor (BCR); Epidermal growth factor receptor (EGFR); Interleukin-2 (IL-2); Interleukin-3 (IL-3); Tumor necrosis factor (TNF) alpha